Pentose phosphate pathway in Laribacter hongkongensis (strain HLHK9)

Class: Carbohydrate degradation

Sub-pathway: D-ribose 5-phosphate from D-ribulose 5-phosphate (non-oxidative stage)
Step 1 of 1: Ribose-5-phosphate isomerase A, gene rpiA (LHK_00884), UniProt C1D560, EC 5.3.1.6
  aldehydo-D-ribose 5-phosphate = D-ribulose 5-phosphate [RHEA:14657]
  Evidence for the pathway: by sequence model
